Text mining of the figure suggests these Homo sapiens genes: CD14, LBP, MYD88, TRAF3, FADD, TRAF6, TBK1, C3, IRF3, IRF7

Caption: Hypothetical diagram of LPS-triggered inflammation and apoptosis pathways summarized in A. japonicus coelomocytes. Genes listed here play important roles in these potential pathways. On the left, three pathways will promote the expression of inflammation factors. The existence of the Type I type I interferon (IFN) pathway was unclear for the absence of IFN homologues in invertebrates. On the right, the apoptosis pathway will result in the degradation of DNA. The abbreviations: LPS, lipopolysaccharide; CCP, Complement control proteins; TRIF, TLR and interleukin-1 receptor (TIR) domain-containing adaptor inducing IFN-β; Cyto C, Cytochrome C; TRAF, tumor necrosis factor (TNF)-receptor-associated factor; TBK1, TRAF family member-associated NF-κB activator (TANK)-binding kinase 1; IRF3/7, interferon regulatory factor 3/7; CD, cluster of differentiation; LBP, lipopolysaccharide binding protein; TLR, toll-like receptor; MyD88, myeloid differentiation primary response gene 88; FADD, Fas-associated death domain protein; IRAK1/4, interleukin-1 receptor-associated kinase 1/4; NF-κB, nuclear factor-κ-B.
Paper: Expression Analysis of Immune Related Genes Identified from the Coelomocytes of Sea Cucumber (Apostichopus japonicus) in Response to LPS Challenge. Ying Dong, et al. Int J Mol Sci. 2014 Nov;15(11):19472-19486. PMC4264123, F1
Pathway figure: Hypothetical diagram of LPS-triggered inflammation and apoptosis pathways summarized in A
